Pathway figure: Working model
Paper: Recruited metastasis suppressor NM23-H2 attenuates expression and activity of peroxisome proliferator-activated receptor (PPAR) in human cholangiocarcinoma. Fang He, et al. Dig Liver Dis. ;47(1):62-67. PMC4537414, F5
Candidate Homo sapiens genes, from OCR of the figure and alias matching: AKT2, PIK3R6, PIK3R4, PIK3R3, PIK3CG, PIK3CB, PIK3R5, AKT3, PIK3CA, PIK3CD, NME2, AKT1

Caption: Working model. As shown in the upper panel, in the absence of ligand, PPAR recruits NM23-H2 as a corepressor to inhibit proliferation and carcinogenesis. As shown in the lower panel, corepressors are released in the presence of ligand. In the absence of NM23-H2, PPAR transcriptional activity is enhanced. Increased PPAR transcriptional activity activates the PI3K/AKT signalling pathway to promote cholangiocarcinogenesis. PPAR, peroxisome proliferator-activated receptor; NM23-H2, nucleoside diphosphate kinase alpha; PI3K, phosphoinositide 3-kinase; Akt, protein kinase B.
